MNXR184978: alcohol O-acetyltransferase

Reaction: propyl benzoate + CoA = benzoyl-CoA + 1-propanol
Mass and charge balanced.
EC numbers: 2.3.1.84 (alcohol O-acetyltransferase)

The same reaction in each source database:
- MetaCyc RXN-18671: benzoyl-CoA + propan-1-ol => propyl benzoate + coenzyme A
- ModelSEED rxn43119: Benzoyl-CoA + Optal = CoA + propyl benzoate
